Norgestrel Predicted Metabolism Pathway (PW176277)

Organism: Homo sapiens
Category: Metabolic

Summary:
Metabolites of Norgestrel are predicted with biotransformer.

Proteins:
Cytochrome P450 3A4 (CYP3A4, P08684)

Compounds and other labels in the diagram:
Liver

References:
PMID 35536252